Pathway figure: Research progress on the mechanism of curcumin anti-oxidative stress based on signaling pathway
Paper: Research progress on the mechanism of curcumin anti-oxidative stress based on signaling pathway. Jie Cui, et al. Front Pharmacol. 2025;16(NA). PMC12009910, F8
Automatic matches of the figure's words to Homo sapiens gene names (unchecked): CTNNB1, APC, LRP5, LRP6, NKD2

Caption: Wnt/β-Catenin signaling pathway: Curcumin directly stimulates GSK3β activity, uses the negative feedback relationship between PPAR-γ and Wnt/β-Catenin pathway, or induces DNA demethylation to upregulate NKD2 expression, thus negatively regulating this signaling pathway
